MNXR198402: Uridine ribohydrolase

Reaction: uridine (MNXM1103104) + H2O (WATER) = D-ribose (MNXM1108051) + Uracil (MNXM1368457)
Mass and charge balanced.
Compounds:
- uridine (MNXM1103104; chebi:16704), C9H12N2O6, charge 0, SMILES O=C1C=CN([C@@H]2O[C@H](CO)[C@@H](O)[C@H]2O)C(=O)N1
- H2O (WATER; mnx:WATER), H2O, charge 0, SMILES [H]O[H]
- D-ribose (MNXM1108051; chebi:47013), C5H10O5, charge 0, SMILES OC[C@H]1OC(O)[C@H](O)[C@@H]1O
- Uracil (MNXM1368457; seedM:cpd00092), C4H4N2O2, charge 0, SMILES O=C1CC=NC(=O)N1
EC numbers: 3.2.2.3 (uridine nucleosidase); 3.2.2.8 (ribosylpyrimidine nucleosidase)

The same reaction in each source database:
- ModelSEED rxn00797 (Uridine ribohydrolase; R01080; Uridine hydrolase): H2O + Uridine = Uracil + D-Ribose
